KPNA6
Type: protein
Organism: Homo sapiens
Identifier: O60684
Protein name: Importin subunit alpha-7

Targets:
KPNA6 up-regulates NOTCH (protein family) by relocalization. PMID 20454918
KPNA6 up-regulates NOTCH1 by relocalization. PMID 20454918